Candidate Homo sapiens genes, from OCR of the figure and alias matching: GNAI1, GNAI2, GNAZ, GNAT1, GNAS, GNAT3, GNAT2, GNAI3, GNAL, GNAO1, DBNL

Caption: Illustration of the dual roles of the ABP1 and TIR1 auxin receptors in control of the cell cycle. ABP1 has been demonstrated to mediate the permissive auxin signal for entry into the cell cycle and to modulate the G2/M transition. Plants defective in ABP1 also show aberrant cell expansion., A number of genes thought to be controlled by the TIR1 mediated protein degradation pathway have been implicated in various auxin responses.
Paper: Does Auxin Binding Protein 1 Control Both Cell Division and Cell Expansion?. KM David, et al. Plant Signal Behav. 2007 Sep-Oct;2(5):376-377. PMC2634217, F1
Pathway figure: Illustration of the dual roles of the ABP1 and TIR1 auxin receptors in control of the cell cycle
